Curated chemical-gene interactions, Comparative Toxicogenomics Database
Organism: Mus musculus

Interactions in context:
- the compound promotes the reaction [Dietary Fats results in decreased phosphorylation of AKT1 protein] (PMID 35267068)
- [Dietary Fats co-treated with the compound] results in decreased expression of ALB mRNA (PMID 35267068)
- [Dietary Fats co-treated with the compound] results in decreased expression of ALB protein (PMID 35267068)
- [Dietary Fats co-treated with the compound] results in increased expression of BAD protein (PMID 35267068)
- [Dietary Fats co-treated with the compound] results in decreased expression of BCL2 protein (PMID 35267068)
- [Dietary Fats co-treated with the compound] results in decreased expression of CYP1A2 mRNA (PMID 35267068)
- [Dietary Fats co-treated with the compound] results in decreased expression of CYP1A2 protein (PMID 35267068)
- [Dietary Fats co-treated with the compound] results in decreased expression of CYP3A11 protein (PMID 35267068)
- [Dietary Fats co-treated with the compound] results in decreased expression of GFER mRNA (PMID 35267068)
- [Dietary Fats co-treated with the compound] results in decreased expression of GFER protein (PMID 35267068)
- the compound promotes the reaction [Dietary Fats results in increased expression of GPT protein] (PMID 35267068)
- [Dietary Fats co-treated with the compound] results in decreased expression of HNF4A mRNA (PMID 35267068)
- [Dietary Fats co-treated with the compound] results in decreased expression of HNF4A protein (PMID 35267068)
- [Dietary Fats co-treated with the compound] results in decreased expression of KRT18 mRNA (PMID 35267068)
- [Dietary Fats co-treated with the compound] results in decreased expression of NFE2L2 protein (PMID 35267068)
- the compound inhibits the reaction [Dietary Fats results in decreased expression of NR0B2 mRNA] (PMID 35267068)

Compound: PX-102 (MeSH C000628793)
